Organism: Homo sapiens

Complexes listed under this subunit:
1. Synexin-sorcin complex: ANXA7, [this subunit] [CORUM; PMID 9268363]
2. Grancalcin-sorcin complex: GCA, [this subunit] [CORUM, Compleat, hu.MAP3; PMID 12804766]
3. Sorcin homodimer complex: [this subunit] x2 [CORUM, PDB; PMID 12804766; PDB:4usl, PDB:4u8d, PDB:2jc2, PDB:1juo, PDB:5mra]

Subunit: SRI